inositol diphosphates biosynthesis (MetaCyc pathway; reactions matched in BKMS-react)

1. ATP + 1D-myo-inositol 1,3,4,5,6-pentakisphosphate = ADP + 1D-myo-inositol hexakisphosphate
   enzyme: inositol-polyphosphate multikinase (EC 2.7.1.151) [Homo sapiens IPMK; Mus musculus Ipmk; Saccharomyces cerevisiae S288C ARG82; Arabidopsis thaliana IPK2a, IPK2b]; inositol-pentakisphosphate 2-kinase (EC 2.7.1.158) [Homo sapiens IPPK; Mus musculus Ippk; Saccharomyces cerevisiae S288C IPK1; Arabidopsis thaliana IPK1]
   note: natural substrates
   ids: KEGG R05202; MetaCyc RXN-7163; SABIO-RK 4813; BRENDA BR48674
2. ATP + 1D-myo-inositol-1,3,4,5,6-pentakisphosphate = ADP + diphospho-1D-myo-inositol tetrakisphosphate
   enzyme: inositol-hexakisphosphate 5-kinase (EC 2.7.4.21) [Homo sapiens IP6K1, IP6K3; Mus musculus Ip6k1, Ip6k3; Saccharomyces cerevisiae S288C KCS1];  (EC 2.7.1)
   note: natural substrates
   ids: MetaCyc RXN-4941; BRENDA BS358212
3. ATP + 1D-myo-inositol hexakisphosphate = ADP + 1D-myo-inositol 5-diphosphate 1,2,3,4,6-pentakisphosphate
   enzyme: inositol-polyphosphate multikinase (EC 2.7.1.151) [Homo sapiens IPMK; Mus musculus Ipmk; Saccharomyces cerevisiae S288C ARG82; Arabidopsis thaliana IPK2a, IPK2b]; inositol-hexakisphosphate 5-kinase (EC 2.7.4.21) [Homo sapiens IP6K1, IP6K3; Mus musculus Ip6k1, Ip6k3; Saccharomyces cerevisiae S288C KCS1]
   note: This enzyme also phosphorylates Ins(1,3,4,5,6)P5 to Ins(PP)P4, isomer unknown.  Three mammalian isoforms are known to exist.; natural substrates
   ids: KEGG R09087; MetaCyc 2.7.1.152-RXN; SABIO-RK 14289; BRENDA BR47848
4. ATP + 1D-myo-inositol hexakisphosphate = ADP + 1D-myo-inositol 1-diphosphate 2,3,4,5,6-pentakisphosphate
   enzyme: inositol-hexakisphosphate 5-kinase (EC 2.7.4.21) [Homo sapiens IP6K1, IP6K3; Mus musculus Ip6k1, Ip6k3; Saccharomyces cerevisiae S288C KCS1]; diphosphoinositol-pentakisphosphate 1-kinase (EC 2.7.4.24) [Homo sapiens PPIP5K1, PPIP5K2; Mus musculus Ppip5k1, Ppip5k2; Saccharomyces cerevisiae S288C VIP1; Arabidopsis thaliana VIP1, VIP2]
   note: This enzyme also phosphorylates Ins(1,3,4,5,6)P5 to Ins(PP)P4, isomer unknown.; natural substrates
   ids: KEGG R05799; MetaCyc RXN-10972; SABIO-RK 5390; BRENDA BR50827
5. ATP + 1D-myo-inositol 5-diphosphate 1,2,3,4,6-pentakisphosphate = ADP + 1D-myo-inositol 1,5-bis(diphosphate) 2,3,4,6-tetrakisphosphate
   enzyme:  (EC 2.7.4); inositol-hexakisphosphate 5-kinase (EC 2.7.4.21) [Homo sapiens IP6K1, IP6K3; Mus musculus Ip6k1, Ip6k3; Saccharomyces cerevisiae S288C KCS1]; diphosphoinositol-pentakisphosphate 1-kinase (EC 2.7.4.24) [Homo sapiens PPIP5K1, PPIP5K2; Mus musculus Ppip5k1, Ppip5k2; Saccharomyces cerevisiae S288C VIP1; Arabidopsis thaliana VIP1, VIP2]
   note: natural substrates
   ids: KEGG R08964; MetaCyc 2.7.4.24-RXN,RXN3O-347; SABIO-RK 14397; BRENDA BR48061
6. ATP + 1D-myo-inositol 1-diphosphate 2,3,4,5,6-pentakisphosphate = ADP + 1D-myo-inositol 1,5-bis(diphosphate) 2,3,4,6-tetrakisphosphate
   enzyme: inositol-hexakisphosphate 5-kinase (EC 2.7.4.21) [Homo sapiens IP6K1, IP6K3; Mus musculus Ip6k1, Ip6k3; Saccharomyces cerevisiae S288C KCS1]; diphosphoinositol-pentakisphosphate 1-kinase (EC 2.7.4.24) [Homo sapiens PPIP5K1, PPIP5K2; Mus musculus Ppip5k1, Ppip5k2; Saccharomyces cerevisiae S288C VIP1; Arabidopsis thaliana VIP1, VIP2]
   note:   Formerly EC 2.7.1.155.; natural substrates
   ids: MetaCyc RXN-10974; BRENDA BR47849
Gene names in square brackets are Swiss-Prot proteins with that EC number.